# Dihydroorotate dehydrogenase, mitochondrial (gene DHODH, UniProt Q5E9W3, BMDBP00093)

Organism: Bos taurus
Type: enzyme
EC: 1.3.5.2
General function: Nucleotide transport and metabolism
Specific function: Catalyzes the conversion of dihydroorotate to orotate with quinone as electron acceptor.

## Associated metabolites
Orotic acid; Hydroquinone; L-Dihydroorotic acid; Quinone

## Pathways
Orotate from (S)-dihydroorotate (quinone route): step 1/1; Pyrimidine Metabolism (SMP0087247); UMP biosynthesis via de novo pathway